H2BC11
Type: protein
Organism: Homo sapiens
Identifier: P06899
Protein name: Histone H2B type 1-J

Curated causal relations that act on it:
- SLBP (Histone RNA hairpin-binding protein) increases the expression of H2BC11 by translation regulation.
  Evidence (PMID 19155325; Homo sapiens, U2-OS cell): Synthesis of mature histone mRNA requires only a single processing reaction: an endonucleolytic cleavage between a conserved stem-loop and a purine-rich downstream element to form the 3' end. The stem-loop binding protein (SLBP) is required for processing, and following processing, histone mRNA is transported to the cytoplasm, where SLBP participates in translation of the histone mRNA We used radiolabeled probes generated by PCR targeting the open reading frame (ORF) to detect histones H2A, H2B, H3, H4, and H1 and used 7SK snRNA as a loading control (Fig. 2A). The abundance of histone H2A, H2B, H3, and H4 mRNAs is reduced to 37% to 70% of control levels in the SLBP knockdown cells when compared to the C2 control.
- MSL acetyltransferase (complex: MSL1, MSL3, KAT8, MSL2) down-regulates the activity of H2BC11 by monoubiquitination at Lys35 (KKRKRSRkESYSIYV).
  Evidence (PMID 21726816; Homo sapiens): MSL1/2 ubiquitylates histone H2B on K 34. Importantly, only mono-ubiquitylation of H2B by MSL1/2 was detected in cells (data not shown), suggesting that MSL1/2, like RNF20/RNF40, was mainly a mono-ubiquitylase under physiological conditions.the MOF-MSL complex functions to promote both H4 K16ac and H2B K34ub. H2B K34ub, in turn, promotes H2B K120ub, H3 K4me3 and K79me2 to facilitate transcription elongation.